Organism: Homo sapiens
Source: PhosphoSitePlus regulatory sites

Modified sites with a known effect (5):
- Y87 phosphorylation: KFPECGFyGLYDKIL | function: intracellular localization | process: cell motility, inhibited; cell adhesion, inhibited | PMID 28842658
- S244 phosphorylation: SSSSSSAsSYTGRPI | function: molecular association, regulation; intracellular localization | process: transcription, induced; signaling pathway regulation | protein binding: Exportin-1 (disrupted); 14-3-3 eta (disrupted) | PMID 17962809
- S706 phosphorylation: ARIIGEKsFRRSVVG | domain Pkinase | function: molecular association, regulation; enzymatic activity, induced | process: transcription, induced; signaling pathway regulation | protein binding: 14-3-3 eta (induced); Exportin-1 (disrupted); 14-3-3 eta (disrupted) | PMID 12058027; 17962809
- S710 phosphorylation: GEKSFRRsVVGTPAY | domain Pkinase | function: molecular association, regulation; enzymatic activity, induced | process: transcription, induced; signaling pathway regulation | protein binding: 14-3-3 eta (induced); Exportin-1 (disrupted); 14-3-3 eta (disrupted) | PMID 12058027; 17962809
- S876 phosphorylation: QGLAERIsVL_____ | function: enzymatic activity, induced | PMID 11062248; 12058027

Protein: PRKD2 (protein kinase D2)
Protein type: EC 2.7.11.13; KINASE; Kinase, protein; Motility/polarity/chemotaxis; Protein kinase, CAMK; Protein kinase, Ser/Thr (non-receptor)
UniProt: Q9BZL6
